# The Multi-Copper-containing Ferroxidase (MCFO) Family (TC 8.A.105)

Transporter Classification Database family. Class 8: Accessory Factors Involved in Transport; subclass 8.A: Auxiliary transport proteins.

The Multi-Copper-containing Ferroxidase (MCFO) Family Multi-copper oxidases (MCOs) are a small group of enzymes that oxidize their substrates with the concomitant reduction of dioxygen to two water molecules. Generally, multi-copper oxidases are promiscuous with regards to their reduced substrates and are capable of performing various functions in different species (Vashchenko and MacGillivray 2013). Three multi-copper oxidases have been characterized in humans -- ceruloplasmin, hephaestin and zyklopen. Each of these enzymes has a high specificity towards iron with the resulting ferroxidase activity being associated with ferroportin, the only known iron exporter in humans. Ferroportin exports iron as Fe2+, but transferrin, the major iron transporter protein of blood, can bind only Fe3+ effectively. Iron oxidation in enterocytes is mediated mainly by hephaestin, thus allowing dietary iron to enter the bloodstream. Zyklopen is involved in iron efflux from placental trophoblasts during iron transfer from mother to fetus. Release of iron from the liver relies on ferroportin and the ferroxidase activity of ceruloplasmin which is found in blood in a soluble form. Ceruloplasmin, hephaestin and zyklopen show distinctive expression patterns and have unique mechanisms for regulating their expression. These features of human multi-copper ferroxidases can serve as a basis for the precise control of iron efflux in different tissues. Vashchenko and MacGillivray 2013 reviewed the biochemical and biological properties of the three human MCOs and discuss their potential roles in human iron homeostasis.